Reaction: [phosphate](n-1) + D-glucose 6-phosphate = [phosphate](n) + D-glucose
Not balanced or not checked.

The same reaction in each source database:
- Rhea: [phosphate](n) + D-glucose = [phosphate](n-1) + D-glucose 6-phosphate + H(+)

Names: polyphosphate--glucose phosphotransferase
EC numbers: 2.7.1.63 (polyphosphate--glucose phosphotransferase)
Source identifiers: Rhea 22036
MetaNetX MNXR166185
